Pathway: selenocysteinyl-tRNA(Sec) biosynthesis
Organism: Clostridium kluyveri (strain NBRC 12016)

Class: Aminoacyl-tRNA biosynthesis

Sub-pathway: L-seryl-tRNA(Sec) from L-serine and tRNA(Sec)
Step 1 of 1: Serine--tRNA ligase, gene serS (CKR_0013), UniProt B9DXT9, EC 6.1.1.11
  tRNA(Ser) + L-serine + ATP = L-seryl-tRNA(Ser) + AMP + diphosphate + H(+) [RHEA:12292]
  tRNA(Sec) + L-serine + ATP = L-seryl-tRNA(Sec) + AMP + diphosphate + H(+) [RHEA:42580]
  Location: Cytoplasm
  Evidence for the pathway: by sequence model
